NADPH oxidases: key modulators in aging and age-related cardiovascular diseases?
NADPH oxidases: key modulators in aging and age-related cardiovascular diseases?. Sanghamitra Sahoo, et al. Clin Sci (Lond). ;130(5):317-335. PMC4818578, F1

Schematic representation of known redox-sensitive signalling pathways which regulate cellular aging and age-related CVDs. Arrows denote positive activation of downstream targets. Blunt-ended arrow denotes inhibitory effects. Dashed arrow denotes cross-talk between pathways. Secreted Klotho prolongs lifespan by increasing the expression of antioxidant genes via Nrf-1/2 or by inhibiting IGF-1 signalling. Binding of growth hormones, such as IGF-1 to their respective receptors or oxidative stress leads to autophosphorylation of β-subunits on the IGF-1R, leading to subsequent activation of PI3K/Akt pathway. Akt-mediated phosphorylation of FOXO3 results in nuclear exclusion and inhibition of FOXO3-mediated transcription of target antioxidants, such as MnSOD and Gpx. Oxidative stress induces phosphorylation and translocation of p66Shc via PKCβ and Pin1 to the mitochondrial inner membrane leading to cytochrome c-mediated apoptosis. ROS also causes post-translational modification of p53 resulting in its activation triggering p21cip-mediated cell senescence. Akt activation or p53-induced transcriptional activation of Mdm2 leads to ubiquitination-dependent degradation of FOXO3. Abbreviations: PI3K, phosphoinositide 3-kinase; s-Klotho, secreted Klotho.

Automatic matches of the figure's words to Homo sapiens gene names (unchecked): IGF1, IGF1R, PIN1, MDM2, FOXO3, HMOX1
